Curated chemical-gene interactions, Comparative Toxicogenomics Database
Organism: Oncorhynchus mykiss

The compound results in increased expression of protein:
- CYP1A (PMID 12389925)

Compound: biochanin A (MeSH C004541)
